Lactate inhibits lipolysis through activation of G-protein coupled receptor HCAR1 (Human)
GO-CAM causal activity model. Organism: Homo sapiens.

Activities in causal order:
1. G protein-coupled receptor activity, enabled by HCAR1 [direct assay: PMID 19047060]
   input: GNAI1 [PMID 19047060]
   occurs in: plasma membrane [PMID 19047060]
   part of: adenylate cyclase-inhibiting G protein-coupled receptor signaling pathway (part of negative regulation of lipid catabolic process) [PMID 19047060]
   small-molecule activator (+): (S)-lactate (located in extracellular region)
   directly positively regulates (+) step 2 (GNAI1 G protein activity) [direct assay: PMID 19047060]
2. G protein activity, enabled by GNAI1 [direct assay: PMID 16204467]
   occurs in: cytoplasmic side of plasma membrane [PMID 17635935]
   part of: adenylate cyclase-inhibiting G protein-coupled receptor signaling pathway [PMID 19047060]
Other statements:
- extracellular region

Gene products: GNAI1, HCAR1